Possible Homo sapiens genes, matched automatically to the figure's text: MT-CO1, MT-CO2, FAS, FADD

Caption: Molecular targets of natural compounds in breast cancer pathway. Here green solid line indicates the action of natural compounds as inhibitor, while green dotted line represents the upregulation induced by natural compounds.
Paper: Natural Products for the Management and Prevention of Breast Cancer. Sarmistha Mitra, et al. Evid Based Complement Alternat Med. 2018;2018:8324696. PMC5846366, Figure 2
Pathway figure: Molecular targets of natural compounds in breast cancer pathway
